A drug

Properties
  Formula: C9H7N3O3S. HCl
  Exact mass: 272.9975
  Mol weight: 273.70

Efficacy
  Antibacterial

Class
  Antibacterial
  DG01553  5-Nitrofuran antibacterial

The drug described above: Furazolium chloride (USAN/INN)
KEGG drug D04274

Classification
  Drug groups > Antibacterial > DG01553  5-Nitrofuran antibacterial > DG01530  Furazolium
  Antimicrobials > Antibacterials > Bactericidal action > 5-Nitrofurans

Comment
  5-Nitrofuran derivative
  Chemical structure group: DG01530

Cross-references
  CAS: 5118-17-2
  PubChem: 47206208
  LigandBox: D04274
  NIKKAJI: J244.704E
